7,8-dihydroneopterin triphosphate biosynthesis in Ruthia magnifica subsp. Calyptogena magnifica

Class: Cofactor biosynthesis

Sub-pathway: 7,8-dihydroneopterin triphosphate from GTP
Step 1 of 1: GTP cyclohydrolase FolE2, gene folE2 (Rmag_0304), UniProt A1AVX5, EC 3.5.4.16
  GTP + H2O = 7,8-dihydroneopterin 3'-triphosphate + formate + H(+) [RHEA:17473]
  Evidence for the pathway: by sequence model
